SNX5P1 (Homo sapiens): relations recorded in Comparative Toxicogenomics Database

SNX5P1 is affected by temozolomide [PMID 31758290].